Candidate Homo sapiens genes, from OCR of the figure and alias matching: TLR2, CD19, BCR, MAL, BTK, MYD88, BIK, TLR3, SYK, LYN, IRF3, BLNK, PLCG2, NLRP3, TRAF6, IL16
Candidate Mus musculus genes, from OCR of the figure and alias matching: Tlr2, Cd19, Bcr, Fcr, Mal, Btk, Myd88, Bik, Tlr3, Syk, Lyn, Irf3, Blnk, Plcg2, Nlrp3, Traf6, Il16

Caption: Schematic outline of major Btk signalling cascades. A, In the BCR pathway, upon the activation of BCR, Syk activates PI3K via phosphorylation of BCAP. Then, PI3K phosphorylates PIP2 to generate PIP3, which recruits Btk to the plasma membrane. Btk is phosphorylated by Syk and regulates downstream signalling pathways, such as those of NFAT, Erk1/2, JNK, p38 MAPK and NF‐κB. Similar to the BCR pathway, Btk is also involved in FcR pathways, including activating FcRs and inhibitory FcRs (FcγRIIB). B, In the MyD88‐dependent TLR pathway, after triggering TLRs, Btk cooperates with many proteins, such as MyD88, MAL and IRAKs, and eventually induces transcription factors, including NF‐кB, AP‐1 and IRF3. In addition, Btk can also phosphorylate TLR3 directly. C, In the activation of the inflammasome, Btk hinges NLRP3 with its adaptor ASC to form the functional NLRP3 inflammasome, leading to the activation of caspase‐1, which produces bioactive IL‐1β and IL‐18. See text for details
Paper: Effects of BTK signalling in pathogenic microorganism infections. Bingjue Ye, et al. J Cell Mol Med. 2019 Oct;23(10):6522-6529. PMC6787465, F1
Pathway figure: Schematic outline of major Btk signalling cascades
